# Putative permease ygfQ (ygfQ, b4464, UniProt Q46817)

Organism: Escherichia coli K-12 MG1655
Location: Cell membrane; Multi-pass membrane protein (Potential)
General function: Involved in transporter activity

## Gene Ontology
Component: cell part; membrane
Function: transporter activity
Process: establishment of localization; transmembrane transport; transport

## References
PMID 9278503, PMID 16738553, PMID 16397293